(2E,21Z,24Z,27Z,30Z,33Z)-hexatriacontahexaenoyl-CoA + NADPH + H(+) = (21Z,24Z,27Z,30Z,33Z)-hexatriacontapentaenoyl-CoA + NADP(+)
Rhea reaction RHEA:39551

Left side:
- (2E,21Z,24Z,27Z,30Z,33Z)-hexatriacontahexaenoyl-CoA [(2E,21Z,24Z,27Z,30Z,33Z)-hexatriacontahexaenoyl-CoA(4−)]: CHEBI:76479; formula C57H90N7O17P3S, charge -4; SMILES CC/C=C\C/C=C\C/C=C\C/C=C\C/C=C\CCCCCCCCCCCCCCCCC/C=C/C(=O)SCCNC(=O)CCNC(=O)[C@H](O)C(C)(C)COP(=O)([O-])OP(=O)([O-])OC[C@H]1O[C@@H](n2cnc3c(N)ncnc32)[C@H](O)[C@@H]1OP(=O)([O-])[O-]
- NADPH [NADPH(4−)]: CHEBI:57783; formula C21H26N7O17P3, charge -4; SMILES NC(=O)C1=CN([C@@H]2O[C@H](COP(=O)([O-])OP(=O)([O-])OC[C@H]3O[C@@H](n4cnc5c(N)ncnc54)[C@H](OP(=O)([O-])[O-])[C@@H]3O)[C@@H](O)[C@H]2O)C=CC1
- H(+) [hydron]: CHEBI:15378; formula H, charge 1; SMILES [H+]
Right side:
- (21Z,24Z,27Z,30Z,33Z)-hexatriacontapentaenoyl-CoA [(21Z,24Z,27Z,30Z,33Z)-hexatriacontapentaenoyl-CoA(4−)]: CHEBI:74262; formula C57H92N7O17P3S, charge -4; SMILES CC/C=C\C/C=C\C/C=C\C/C=C\C/C=C\CCCCCCCCCCCCCCCCCCCC(=O)SCCNC(=O)CCNC(=O)[C@H](O)C(C)(C)COP(=O)([O-])OP(=O)([O-])OC[C@H]1O[C@@H](n2cnc3c(N)ncnc32)[C@H](O)[C@@H]1OP(=O)([O-])[O-]
- NADP(+) [NADP(3−)]: CHEBI:58349; formula C21H25N7O17P3, charge -3; SMILES NC(=O)c1ccc[n+]([C@@H]2O[C@H](COP(=O)([O-])OP(=O)([O-])OC[C@H]3O[C@@H](n4cnc5c(N)ncnc54)[C@H](OP(=O)([O-])[O-])[C@@H]3O)[C@@H](O)[C@H]2O)c1
Reaction SMILES (left to right): CC/C=C\C/C=C\C/C=C\C/C=C\C/C=C\CCCCCCCCCCCCCCCCC/C=C/C(=O)SCCNC(=O)CCNC(=O)[C@H](O)C(C)(C)COP(=O)([O-])OP(=O)([O-])OC[C@H]1O[C@@H](N2C=NC3=C2N=CN=C3N)[C@H](O)[C@@H]1OP(=O)([O-])[O-].NC(=O)C1=CN([C@@H]2O[C@H](COP(=O)([O-])OP(=O)([O-])OC[C@H]3O[C@@H](N4C=NC5=C4N=CN=C5N)[C@H](OP(=O)([O-])[O-])[C@@H]3O)[C@@H](O)[C@H]2O)C=CC1.[H+]>>CC/C=C\C/C=C\C/C=C\C/C=C\C/C=C\CCCCCCCCCCCCCCCCCCCC(=O)SCCNC(=O)CCNC(=O)[C@H](O)C(C)(C)COP(=O)([O-])OP(=O)([O-])OC[C@H]1O[C@@H](N2C=NC3=C2N=CN=C3N)[C@H](O)[C@@H]1OP(=O)([O-])[O-].NC(=O)C1=CC=C[N+]([C@@H]2O[C@H](COP(=O)([O-])OP(=O)([O-])OC[C@H]3O[C@@H](N4C=NC5=C4N=CN=C5N)[C@H](OP(=O)([O-])[O-])[C@@H]3O)[C@@H](O)[C@H]2O)=C1
Status: approved, chemically balanced.
Gene Ontology function: GO:0019166 trans-2-enoyl-CoA reductase (NADPH) activity
Specific form of: a very-long-chain 2,3-saturated fatty acyl-CoA + NADP(+) = a very-long-chain (2E)-enoyl-CoA + NADPH + H(+) (RHEA:14473)

Literature: PMID:12482854
